Category: MADS box family
Organism: Homo sapiens
Source: HGNC, mainclass

Members (5):
MEF2A, MEF2B, MEF2C, MEF2D, SRF